UBA1: pathway-derived functional interactions
Reactome functional interaction network. Organism: Homo sapiens.

- UBA1 acts on and is acted on by [catalysis, same complex, shared input] RPS27A, UBA52, UBB, UBC.
- UBA1 is acted on by [expression control] MYC, RAD21.
- UBA1 is functionally linked, without direction, to [shared input] CDC34, UBE2A, UBE2B, UBE2C, UBE2D1, UBE2D2, UBE2E1, UBE2E3, UBE2G1, UBE2G2, UBE2H, UBE2K, UBE2L3, UBE2Q2, UBE2R2, UBE2S, UBE2T, UBE2W.